The Mechanism
Interleukin-1 Receptor-Associated Kinase-3 Aggravates Neuroinflammatory Injury After Intracerebral Hemorrhage via Activation NF-κB/IL-17A Pathway in Mice. Jun Wang, et al. J Inflamm Res. 2025;18(NA). PMC11776408, F10

Schematic Illustration of the Mechanism. IRAK3 activation aggravates neurological dysfunction and increased neuroinflammation in the perihematomal region following ICH. Knockdown of IRAK3 improved both short-term and long-term neurological dysfunction and decreased neuroinflammation, and this is partly mediated via the NF-κB/IL-17A signaling pathway

Possible Homo sapiens genes, matched automatically to the figure's text: COL4A2, MICE, IRAK3, IL17A, TNF, IL1A, IL1B
